Target: BCOR+PCGF1+RNF2+SKP1
Organism: Homo sapiens
Identifier: complex of P63208_Q6W2J9_Q99496_Q9BSM1

Regulation collected from pathway and interaction resources:
KDM2B (Lysine-specific demethylase 2B) activates BCOR+PCGF1+RNF2+SKP1 [SIGNOR; PMID 25533466]

Intercellular roles and location: intracellular